Candidate Homo sapiens genes, from OCR of the figure and alias matching: AFMID, KMO, KYNU, HAAO, ACMSD, QPRT

Caption: The de novo nicotinamide adenine dinucleotide (NAD+) biosynthesis pathway (also known as the kynurenine pathway or tryptophan–kynurenine pathway) consists of eight steps that convert dietary tryptophan to NAD+. Tryptophan has multiple metabolic fates that compete with its conversion to N-formylkynurenine, which is catalysed by indoleamine 2,3-dioxygenase (IDO) or Trp 2,3-dioxygenase (TDO). N-formylkynurenine is hydrolysed to kynurenine by arylformamidase (AFMID). Kynurenine is hydroxylated to 3-hydroxy-kynurenine by kynurenine 3-monooxygenase (KMO). 3-Hydroxy-kynurenine is a major branch point in the pathway as this metabolite can be converted to xanthurenate or other molecules. Kynureninase (KYNU) catalyses the formation of 3-hydroxyanthranilic acid, which is converted to α-amino-β-carboxymuconate-ε-semialdehyde (ACMS) by 3-hydroxyanthranilate 3,4-dioxygenase (HAAO). ACMS can either spontaneously cyclize to form quinolinic acid or can be decarboxylated by ACMS decarboxylase (ACMSD) to form picolinic acid. The only known fate of quinolinic acid is conversion to nicotinate mononucleotide (NAMN) by quinolinate phosphoribosyltransferase (QPRT). Quinolinic acid is therefore the first metabolite in the pathway that is committed to NAD+ biosynthesis. Nicotinamide mononucleotide adenylyltransferase (NMNAT) catalyses the final step to create NAD+.
Paper: NAD+ homeostasis in renal health and disease. Kenneth M. Ralto, et al. Nat Rev Nephrol. 2020;16(2):99-111. PMC7223841, F4
Pathway figure: NAD+ homeostasis in renal health and disease
